MNXR192434: Glucose 6-Phosphate Dehydrogenase

Reaction: 6-phospho-D-glucono-1,5-lactone (MNXM1104491) + H(+) (MNXM1) + NADPH (MNXM738702) = D-glucose 6-phosphate (MNXM1364111) + NADP(+) (MNXM5)
Mass and charge balanced.
EC numbers: 1.1.1.363 (glucose-6-phosphate dehydrogenase [NAD(P)(+)]); 1.1.1.47 (glucose 1-dehydrogenase [NAD(P)(+)]); 1.1.1.49 (glucose-6-phosphate dehydrogenase (NADP(+)))

The same reaction in each source database:
- BiGG G6PDH2c (Glucose 6-Phosphate Dehydrogenase): 3 6-phospho-D-glucono-1,5-lactone + 3 H+ + 3 Nicotinamide adenine dinucleotide phosphate - reduced = 3 D-Glucose 6-phosphate + 3 Nicotinamide adenine dinucleotide phosphate
- BiGG G6PDH2er (Glucose 6 phosphate dehydrogenase endoplasmic reticulum): 6-phospho-D-glucono-1,5-lactone + H+ + Nicotinamide adenine dinucleotide phosphate - reduced = D-Glucose 6-phosphate + Nicotinamide adenine dinucleotide phosphate
- BiGG G6PDH2r (Glucose 6-phosphate dehydrogenase): 6-phospho-D-glucono-1,5-lactone + H+ + Nicotinamide adenine dinucleotide phosphate - reduced = D-Glucose 6-phosphate + Nicotinamide adenine dinucleotide phosphate
- KEGG R00835 (D-glucose-6-phosphate:NADP+ 1-oxidoreductase): D-Glucose 6-phosphate + NADP+ <=> D-Glucono-1,5-lactone 6-phosphate + NADPH + H+
- MetaCyc GLU6PDEHYDROG-RXN: D-glucopyranose 6-phosphate + NADP+ => 6-phospho D-glucono-1,5-lactone + NADPH + H+
- Rhea 15841: D-glucose 6-phosphate + NADP(+) = 6-phospho-D-glucono-1,5-lactone + NADPH + H(+)
- SABIO-RK 1176: NADP+ + D-Glucose 6-phosphate = H+ + NADPH + 6-Phospho-D-glucono-1,5-lactone
- SABIO-RK 6509: NADP+ + Glucose 6-phosphate = H+ + NADPH + 6-Phospho-D-glucono-1,5-lactone
- ModelSEED rxn00604 (D-glucose-6-phosphate:NADP+ 1-oxidoreductase; D-Glucose-6-phosphate:NADP+ 1-oxoreductase; Glucose-6-phosphate 1-dehydrogenase; R00835; glucose 6-phosphate dehydrogenase; glucose6-phosphatedehydrogenase): NADP + D-glucose-6-phosphate = NADPH + H+ + 6-phospho-D-glucono-1-5-lactone
- ModelSEED rxn30383 (glucose 6-phosphate dehydrogenase, endoplasmic reticulum; D-Glucose-6-phosphate:NADP+ 1-oxoreductase; D-glucose-6-phosphate:NADP+ 1-oxidoreductase; G6PDH2er; Glucose-6-phosphate 1-dehydrogenase; glucose 6-phosphate dehydrogenase; glucose6-phosphatedehydrogenase): NADP + D-glucose-6-phosphate = NADPH + H+ + 6-phospho-D-glucono-1-5-lactone
- ModelSEED rxn34218 (glucose 6-phosphate dehydrogenase; D-Glucose-6-phosphate:NADP+ 1-oxoreductase; D-glucose-6-phosphate:NADP+ 1-oxidoreductase; Glucose-6-phosphate 1-dehydrogenase; R_G6PDHh; glucose6-phosphatedehydrogenase): NADP + D-glucose-6-phosphate = NADPH + H+ + 6-phospho-D-glucono-1-5-lactone
- VMH G6PDH2: Nicotinamide adenine dinucleotide phosphate + D-Glucose 6-phosphate => Nicotinamide adenine dinucleotide phosphate - reduced + h + 6-phospho-D-glucono-1,5-lactone
- VMH G6PDH2c: 3 Nicotinamide adenine dinucleotide phosphate + 3 D-Glucose 6-phosphate => 3 h + 3 Nicotinamide adenine dinucleotide phosphate - reduced + 3 6-phospho-D-glucono-1,5-lactone
- VMH G6PDH2r: Nicotinamide adenine dinucleotide phosphate + D-Glucose 6-phosphate => h + Nicotinamide adenine dinucleotide phosphate - reduced + 6-phospho-D-glucono-1,5-lactone
- VMH G6PDH2rer: Nicotinamide adenine dinucleotide phosphate + D-Glucose 6-phosphate => h + Nicotinamide adenine dinucleotide phosphate - reduced + 6-phospho-D-glucono-1,5-lactone
